Proctor2017 - Identifying microRNA for muscle regeneration during ageing (Mirs_in_muscle) (BioModels MODEL1704110004)

Proctor2017 - Identifying microRNA for muscle regeneration during ageing (Mirs_in_muscle)

This model is described in the article:

Carole J. Proctor & Katarzyna Goljanek-Whysall
Nature Scientific Reports

Abstract:

MicroRNAs (miRNAs) regulate gene expression through interactions with target sites within mRNAs, leading to enhanced degradation of the mRNA or inhibition of translation. Skeletal muscle expresses many different miRNAs with important roles in adulthood myogenesis (regeneration) and myofibre hypertrophy and atrophy, processes associated with muscle ageing. However, the large number of miRNAs and their targets mean that a complex network of pathways exists, making it difficult to predict the effect of selected miRNAs on age-related muscle wasting. Computational modelling has the potential to aid this process as it is possible to combine models of individual miRNA:target interactions to form an integrated network. As yet, no models of these interactions in muscle exist. We created the first model of miRNA:target interactions in myogenesis based on experimental evidence of individual miRNAs which were next validated and used to make testable predictions. Our model confirms that miRNAs regulate key interactions during myogenesis and can act by promoting the switch between quiescent/proliferating/differentiating myoblasts and by maintaining the differentiation process. We propose that a threshold level of miR-1 acts in the initial switch to differentiation, with miR-181 keeping the switch on and miR-378 maintaining the differentiation and miR-143 inhibiting myogenesis.

This model is hosted on BioModels Database and identified by: MODEL1704110004.

To cite BioModels Database, please use: Chelliah V et al. BioModels: ten-year anniversary. Nucl. Acids Res. 2015, 43(Database issue):D542-8.

To the extent possible under law, all copyright and related or neighbouring rights to this encoded model have been dedicated to the public domain worldwide. Please refer to CC0 Public Domain Dedication for more information.
Publication: Using computer simulation models to investigate the most promising microRNAs to improve muscle regeneration during ageing | Carole J. Proctor & Katarzyna Goljanek-Whysall | Scientific Reports , DOI: 10.1038/s41598-017-12538-6

Format: SBML (L2V4)

Annotations: is (1 statement); BioModels Database MODEL1704110004; hasProperty (1 statement); Mathematical Modelling Ontology Ordinary differential equation model